# The Calmodulin Calcium Binding Protein (Calmodulin) Family (TC 8.A.82)

Transporter Classification Database family. Class 8: Accessory Factors Involved in Transport; subclass 8.A: Auxiliary transport proteins. Superfamily: Calmodulin/Calcineurin/KChIP (CaCa) Superfamily. 27 transport systems.

8.A.82.1.1  Calmodulin regulates various channels, including several voltage-gated calcium channels (VGCCs), transient receptor potential channels (TRPCs), NMDA receptors, calcium channels dependent on cyclic nucleotides, and those located in the endoplasmic reticulum such as ryanodine receptors and all isoforms of IP3-dependent receptors (Rebas et al. 2012). It also mediates secretion in animals of small intron-less proteins (Shao and Hegde, 2011).
  Example: Calmodulin of Homo sapiens (P62158) [Animals]
  Protein: CALM1 (P62158) - Calmodulin-1 - Homo sapiens (Human) - Cytoplasm
  Structures: 1CDL, 1CLL, 1CTR, 1IWQ, 1J7O, 1J7P, 1K90, 1K93, 1L7Z, 1LVC, 1NKF, 1PK0, 1S26, 1SK6, 1SW8, 1WRZ, 1XFU, 1XFV, 1XFW, 1XFX, 1XFY, 1XFZ, 1Y6W, 1YR5, 1YRT, 1YRU, 1ZOT, 1ZUZ, 2BE6, 2F3Y, 2F3Z, 2I08, 2JZI, 2K0E, 2K0F, 2K0J, 2K61, 2KNE, 2KUG, 2KUH, 2L53, 2L7L, 2LGF, 2LL6, 2LL7, 2LQC, 2LQP, 2LV6, 2M0J, 2M0K, 2M55, 2MG5, 2R28, 2V01, 2V02, 2VAY, 2W73, 2WEL, 2X0G, 2Y4V, 3BYA, 3DVE, 3DVJ, 3DVK, 3DVM, 3EWT, 3EWV, 3G43, 3HR4, 3J41, 3O77, 3O78, 3OXQ, 3SUI, 3UCT, 3UCW, 3UCY, 4BW7, 4BW8, 4BYF, 4DCK, 4DJC, 4GOW, 4JPZ, 4JQ0, 4L79, 4LZX, 4M1L, 4OVN, 4Q57, 4Q5U, 4UMO, 4UPU, 4V0C, 2N6A, 2bkh
  PMIDs: 6385987, 2445749, 3182832, 2223880, 7925473, 9681195, 12508121, 15815621, 15489334, 7093203, 9804419, 12871148, 16127172, 15746192, 15592455, 16760425, 17719545, 18083107, 17287340, 17389395, 18669648, 19413330, 19534553, 19690332, 19608861, 20466722, 21269460, 9927666, 11685248, 1474585, 7803388, 11807546, 12485993, 12577052, 16299511, 15719022, 21167176
  Pfam: PF00036

8.A.82.1.2  Calretinin (Calbindin) of 271 aas and no TMS. Plays a role in the regulation of cytoplasmic calcium concentrations. It is a calcium-binding protein abundant in auditory neurons.
  Example: Calretinin of Homo sapiens
  Protein: CALB2 (P22676) - Calretinin - Homo sapiens (Human)

8.A.82.1.3  Calmodulin-like protein, CML6, of 154 aas. May regulate calcium-dependent activities in the endoplasmic reticulum lumen or post-ER compartment. Isoform 5 may be involved in the exocytosis of zymogens by pancreatic acini.
  Example: CML6 of Arabidopsis thaliana (Mouse-ear cress)
  Protein: CML6 (Q9ZR02) - Calmodulin-like protein 6 - Arabidopsis thaliana (Mouse-ear cress)

8.A.82.1.4  Calmodulin-like protein, CaM, of 151 aas,
  Example: CaM of Drosophila melanogaster (Fruit fly)
  Protein: CG13898 (Q9W0M9) - IP04269p - Drosophila melanogaster (Fruit fly)

8.A.82.1.5  Uncharacterized protein of 148 aas
  Example: UP of Cladophialophora yegresii
  Protein: W9W090 - Uncharacterized protein - Cladophialophora yegresii CBS 114405

8.A.82.1.6  Calcineurin B-like protein of 195 aas, CHP1 or CHP. Calcineurin B homologous proteins 1 and 2 activate NHE1 (TC#2.A.36.1.13) (Cottle et al. 2020). It also regulates endocytosis by a plasma membrane ubiquitin ligase adaptor, Rcr1 (Zhu et al. 2020).
  Example: CHP1 of Homo sapiens
  Protein: CHP1 (Q99653) - Calcineurin B homologous protein 1 - Homo sapiens (Human) - Nucleus
  Structures: 2E30

8.A.82.1.7  RCaMP of 432 aas and 0 TMSs. GCaMP, containing a C-terminal CaM (calmodulin) domain, interferes with both gating and signaling of L-type calcium channels (CaV1). GCaMP acts as an impaired apoCaM and Ca2+/CaM, both critical to CaV1 (Yang et al. 2018).
  Example: RCaMP of Entacmaea quadricolor (Bubble-tip anemone) (Parasicyonis actinostoloides)
  Protein: K4DIE3 - RCaMP - Entacmaea quadricolor (Bubble-tip anemone)
  Structures: 3U0K, 4IK1, 4IK3, 4IK4, 4IK5, 4IK8, 4IK9

8.A.82.1.8  Calmodulin-like protein 4 of 205 aas and possibly 2 or 3 N-terminal TMSs.
  Example: Calmodulin-like protein 4 of Sinocyclocheilus anshuiensis
  Protein: XP_016322783.1 - PREDICTED: calmodulin-like protein 4 - Sinocyclocheilus anshuiensis

8.A.82.1.9  Calcium and integrin-binding protein 1, CIB1, CIB, KIP, PAKDCIP, of 191 aas. It is a calcium-binding protein that plays a role in the regulation of numerous cellular processes, such as cell differentiation, cell division, cell proliferation, cell migration, thrombosis, angiogenesis, cardiac hypertrophy and apoptosis (Armacki et al. 2014). It forms a heterotrimeric complex with TMC6 (TC# 1.A.17.4.10) and TMC8 (TC# 1.A.17.4.11), stabilizing the complex (Wu et al. 2020).
  Example: CIB1 of Homo sapiens
  Protein: CIB1 (Q99828) - Calcium and integrin-binding protein 1 - Homo sapiens (Human) - Cytoplasm

8.A.82.1.10  Calcium and integrin-binding family member 2, CIB2 or KIP2, of 187 aas. It is a calcium-binding protein critical for proper photoreceptor cell maintenance and function. It plays a role in intracellular calcium homeostasis by decreasing ATP-induced calcium release (Riazuddin et al. 2012, Seco et al. 2016, Patel et al. 2015). It is essential for mechanotransduction. CIB3 (TC# 8.A.82.1.11) is functionally and structurally equivalent to CIB2 (Liang et al. 2021). CIB2 and CIB3 are structurally similar to KChIP proteins, auxiliary subunits of voltage-gated Kv4 channels. CIB2 and CIB3 bind to TMC1/2 through a domain in TMC1/2 flanked by TMSs 2 and 3. The co-crystal structure of the CIB-binding domain in TMC1 with CIB3 revealed that interactions are mediated through a conserved CIB hydrophobic groove, similar to KChIP1 binding of Kv4. Functional studies in mice showed that CIB2 regulates TMC1/2 localization and function in hair cells, processes that are affected by deafness-causing CIB2 mutations. Thus, CIB2 and CIB3 are MET channel auxiliary subunits with striking similarity to Kv4 channel auxiliary subunits (Liang et al. 2021). CIB3 or KIP3 is 61% identical to CIB2 and is the same length. Complexes of vertebrate TMC1/2 and CIB2/3 proteins form hair-cell mechanotransduction cation channels (Giese et al. 2023).
  Example: CIB2 of Homo sapiens
  Protein: CIB2 (O75838) - Calcium and integrin-binding family member 2 - Homo sapiens (Human) - Cytoplasm

8.A.82.1.11  Calcium binding protein 1, CABP1, of 370 aas and 0 TMSs. It modulates the calcium-dependent activity of inositol 1,4,5-triphosphate receptors (ITPRs) (Haynes et al. 2004) and inhibits agonist-induced intracellular calcium signaling (Zhou et al. 2005). It also enhances inactivation and does not support calcium-dependent facilitation of voltage-dependent P/Q-type calcium channels (Lee et al. 2002). It causes calcium-dependent facilitation and inhibits inactivation of L-type calcium channels by binding to the same sites as calmodulin in the C-terminal domain of CACNA1C, but it has an opposite effect on channel function (Zhou et al. 2004). It suppresses the calcium-dependent inactivation of CACNA1D and inhibits TRPC5 channels (Kinoshita-Kawada et al. 2005) while preventing NMDA receptor-induced cellular degeneration. Complexes of vertebrate TMC1/2 and CIB2/3 proteins form hair-cell mechanotransduction cation channels (Giese et al. 2023).
  Example: CABP1 of Homo sapiens
  Substrates: calcium(2+)
  Protein: CABP1 (Q9NZU7) - Calcium-binding protein 1 - Homo sapiens (Human) - Cytoplasm

8.A.82.1.12  Calpain-1 (two subunits): CPNL1 (catalytic subunit)/CPNS1 (small subunit) of 725 and 268 aas, respectively. Mitochondrial calpain-1 truncates ATP synthase beta subunit (Chukai et al. 2025). Calpains cleave proteins in a calcium concentration-dependent manner, modulating their intracellular functions. Calpain-1, a member of the calpain family, is localized in the cytosol and mitochondria. Mitochondrial calpain-1 induces mitochondrial dysfunction and apoptosis by cleaving its substrate.
  Example: Calpain-2 of Homo sapiens
  Substrates: protein
  Protein: CAPN1 (P07384) - Calpain-1 catalytic subunit - Homo sapiens (Human) - Cytoplasm

8.A.82.1.13  
  Protein: BAC43748.1

8.A.82.2.1  Calcineurin B-like protein 8PlantsArabidopsis thaliana
  Protein: CBL8 (Q9FUQ7) - Calcineurin B-like protein 8 - Arabidopsis thaliana (Mouse-ear cress)
  PMIDs: 11115898, 11130712, 14730064, 16814720

8.A.82.2.2  Kv channel-interacting protein 4 (KChIP4) (A-type potassium channel modulatory protein 4) (Calsenilin-like protein) (Potassium channel-interacting protein 4). These proteins have N-terminal variants due to the presence of multiple start sites (Jerng and Pfaffinger 2014). Novel long interspersed element-1 (L1) retrotransposon insertions in several genes associated with seizures/epilepsy, including a de novo somatic L1 retrotransposition in KCNIP4, have been identified (Doyle et al. 2021).
  Example: KCNIP4 of Homo sapiens [Animals]
  Protein: KCNIP4 (Q6PIL6) - Kv channel-interacting protein 4 - Homo sapiens (Human) - Cell membrane / Peripheral membrane protein
  PMIDs: 11847232, 11805342, 16112838, 14702039, 15815621, 15489334

8.A.82.2.3  Salt overly sensitive-3, SOS3 of 222 aas. The salt stress-induced SALT-OVERLY-SENSITIVE (SOS) pathway in Arabidopsis thaliana involves the perception of a calcium signal by the SOS3 and SOS3-like CALCIUM-BINDING PROTEIN8 (SCaBP8) calcium sensors, which then interact with and activate the SOS2 protein kinase (9.B.106.3.4), forming a complex at the plasma membrane that activates the SOS1 Na⁺/H⁺ exchanger (2.A.36.7.6) (Lin et al. 2014).
  Example: SOS3 of Arabidopsis thaliana [Plants]
  Protein: SOS3 (M5BF43) - Salt overly sensitive 3 - Arabidopsis thaliana (Mouse-ear cress)

8.A.82.2.4  The K+-voltage-gated ion channel interacting protein, KCNIP2 or KCHIP2 protein of 270 aas, a regulator and subunit of K+ channels such as Kv4.3 and Kv1.4 as well as cardiac L-type Ca+ channels (Thomsen et al. 2009; Hovind et al. 2011; Wang et al. 2013). It plays a role in the regulation of ion channel function and stress responses (Hudlikar et al. 2021).
  Example: KCHIP2 of Homo sapiens
  Protein: KCNIP2 (Q9NS61) - A-type potassium channel modulatory protein KCNIP2 - Homo sapiens (Human) - Cell membrane / Lipid-anchor

8.A.82.2.5  Calsenilin (KCHIP3, KCNIP3, CSEN, DREAM) of 256 aas and 0 TMSs. Regulatory subunit of Kv4/D (Shal)-type voltage-gated rapidly inactivating A-type potassium channels, such as KCND2/Kv4.2 and KCND3/Kv4.3. Modulates channel expression at the cell membrane, gating characteristics, inactivation kinetics and rate of recovery from inactivation in a calcium-dependent and isoform-specific manner (Jerng and Pfaffinger 2008). Interacts with TRPV1 (TC# 1.A.4.2.1) and alleviates inflammatory hyperalgesia (Tian et al. 2018). IQM-266 is a chemical that may allow a better understanding of DREAM physiological role as well as modulation of neuronal I A in pathological processes (Peraza et al. 2019). Overexpression of calsenilin enhances gamma-secretase activity (TC# 4.G.1) (Jo et al. 2005).
  Example: Calsenilin of Homo sapiens
  Protein: KCNIP3 (Q9Y2W7) - Calsenilin - Homo sapiens (Human) - Cytoplasm
  Structures: 2E6W

8.A.82.2.6  Kv channel-interacting protein, KChIP-1 or KCNIP1 of 227 aas and 0 TMSs. It is a regulatory subunit of Kv4/D (Shal)-type voltage-gated rapidly inactivating A-type potassium channels. It regulates channel density and influences inactivation kinetics and the rate of recovery from inactivation in a calcium-dependent and isoform-specific manner. In vitro, it modulates KCND1/Kv4.1 and KCND2/Kv4.2 currents and increases the presence of KCND2 at the cell surface (Wang et al. 2007; An et al. 2000).
  Example: KChIP-1 of Homo sapiens
  Protein: KCNIP1 (Q9NZI2) - A-type potassium channel modulatory protein KCNIP1 - Homo sapiens (Human) - Cell membrane / Peripheral membrane protein
  Structures: 1S1E, 2I2R, 2NZ0

8.A.82.2.7  Recoverin, of 200 aas, has been mplicated in the pathway from retinal rod guanylate cyclase to rhodopsin. It may be involved in the inhibition of the phosphorylation of rhodopsin in a calcium-dependent manner as the calcium-bound recoverin prolongs the photoresponse. It is a myristoylated protein, and myristoylation causes membrane association (Brand and Koch 2018).
  Example: Recoverin of Homo sapiens
  Protein: RCVRN (P35243) - Recoverin - Homo sapiens (Human)
  Structures: 2D8N

8.A.82.2.8  Hippocalcin, a Ca2+-binding protein of 193 aas. It may play a role in the regulation of voltage-dependent calcium channels (Helassa et al. 2017). It may also play a role in cyclic-nucleotide-mediated signaling through the regulation of adenylate and guanylate cyclases. Parkin-null brains show dysregulation of this calcium homeostasis factor as well as ATP1A2 and GNA11, reflected by altered firing of noradrenergic neurons (Key et al. 2019). Variants in Ano3 (TC# 1.A.17.1.20) and other Ca2+ regulating proteins like hippocalcin have been identified as causes of dystonia (Ousingsawat et al. 2024).
  Example: Hippocalcin of Homo sapiens
  Protein: HPCA (P84074) - Neuron-specific calcium-binding protein hippocalcin - Homo sapiens (Human) - Cytoplasm
  Structures: 5G4P, 5G58, 5M6C

8.A.82.2.9  Guanylyl cyclase-activating protein 2 of 200 aas, GucA1B or Gcap2. It stimulates two retinal guanylyl cyclases (GCs) GUCY2D and GUCY2F when the free calcium ion concentration is low, and inhibits them when the free calcium ion concentration is elevated. This Ca2+-sensitive regulation of GCs is a key event in the recovery of the dark state of rod photoreceptors following light exposure. It may be involved in the cone photoreceptor response and recovery in bright light. Light activates a G protein signaling cascade, which closes cGMP-gated channels and decreases Ca2+ levels in photoreceptor outer segment because of continuing Ca2+ extrusion by NCKXs (Vinberg et al. 2018).
  Example: GucA1B of Homo sapiens
  Protein: GUCA1B (Q9UMX6) - Guanylyl cyclase-activating protein 2 - Homo sapiens (Human) - Cell membrane / Lipid-anchor

8.A.82.3.1  45 kDa Ca2+-binding protein of 362 aas with an N-terminal TMS, SDF4 or CAB45. Cab45 mediates sorting of a subset of secretory proteins at the trans-Golgi network. In response to Ca2+ influx, Cab45 forms oligomers, enabling it to bind a variety of specific cargo molecules (Blank and von Blume 2017). It has an internal repeat involving residues 47 - 163 and residues 210 - 347.
  Example: CAB45 of Homo sapiens
  Protein: SDF4 (Q9BRK5) - 45 kDa calcium-binding protein - Homo sapiens (Human) - 1 TMS - Cytoplasm

8.A.82.3.2  Reticulocalbin-2 (calumenin-like protein) of 405 aas and 1 N-terminal TMS. These proteins are characterized by at least one EF-hand calcium binding motif, and they belong to a diverse superfamily of calcium sensors and calcium signal modulators. Most members have 2 active canonical EF hands.
  Example: Reticulocalbin-2 of Vigna radiata
  Protein: XP_014514637.1 - reticulocalbin-2 - Vigna radiata var. radiata - 1 TMS

8.A.82.4.1  EF-hand calcium-binding domain-containing protein 3, EFCAB3, of 438 aas and 0 TMSs (Zhang et al. 2018).
  Example: EFCAB3 of Homo sapiens
  Protein: EFCAB3 (Q8N7B9) - EF-hand calcium-binding domain-containing protein 3 - Homo sapiens (Human)

8.A.82.5.1  Aequorin-1 of 196 aas and 0 TMSs. It is a Ca2+-dependent bioluminescence photoprotein that displays an emission peak at 470 nm (blue light). Trace amounts of calcium ion trigger the intramolecular oxidation of the chromophore, coelenterazine, into coelenteramide and CO2 with the concomitant emission of light (). Characteristics of the aequorin-expressing yeast strains appear suitable for its use in expression-based methods directed at cloning Ca2+ transporters from mammalian mitochondria and for further examining the interrelationships between mitochondrial and cytoplasmic Ca2+ in yeast (Jung et al. 2004).
  Example: Aequorin-1 of Aequorea victoria (Water jellyfish) (Mesonema victoria)
  Substrates: calcium(2+)
  Protein: P07164 - Aequorin-1 - Aequorea victoria (Water jellyfish) (Mesonema victoria)

8.A.82.5.2  N-terminal EF-hand calcium-binding protein 1; Neuronal calcium-binding protein 1 of 351 aas and 0 TMSs. Fluoxetine (Flx) is the most commonly used antidepressant to treat major depressive disorder. A comparative proteomic approach identified proteome changes in the prefrontal cortex (PFC) cytosolic and non-synaptic mitochondria (NSM)-enriched fractions of adult male Wistar rats following chronic social isolation (CSIS), a rat model of depression. Flx treatment in CSIS rats downregulated protein involved in oxidative phosphorylation, such as complex III and manganese superoxide dismutase, and upregulated vesicle-mediated transport and synaptic signaling proteins in the cytosol, and neuronal calcium-binding protein 1 in NSM (Filipović et al. 2022).
  Example: CaBP of Homo sapiens
  Protein: NECAB1 (Q8N987) - N-terminal EF-hand calcium-binding protein 1 - Homo sapiens (Human) - Cytoplasm